# TYRO3
Type: protein
Organism: Homo sapiens
Identifier: Q06418
Protein name: Tyrosine-protein kinase receptor TYRO3

Curated causal relations that act on it:
1. GAS6 (Growth arrest-specific protein 6) up-regulates TYRO3 by binding.
  Evidence (PMID 7867073; Homo sapiens): We report the identification of ligands for tyro 3 (alternatively called sky, rse, brt, or tif) and axl (alternatively, ark or ufo), members of a previously orphan family of receptor-like tyrosine kinases. These ligands correspond to protein s, a protease regulator that is a potent anticoagulant, and gas6, a protein related to protein s but lacking any known function.
2. CBLB (E3 ubiquitin-protein ligase CBL-B) up-regulates the activity of TYRO3 by ubiquitination.
  Evidence (PMID 31531847; Homo sapiens): Consistent with these data, we also found that Tyro3 is ubiquitinated by Cbl-b. These data suggest that not only was Tyro3 a ubiquitination target of Cbl-b, but also that Cbl-b was a phosphorylation target of Tyro3.
3. N-[4-[(2-amino-3-chloro-4-pyridinyl)oxy]-3-fluorophenyl]-4-ethoxy-1-(4-fluorophenyl)-2-oxo-3-pyridinecarboxamide (chemical) down-regulates TYRO3 by chemical inhibition.
  Evidence (Other; Homo sapiens; Selleck)